Regulon: CsoR regulon
Species: Mycobacterium tuberculosis H37Rv
Database: CollecTF
Regulator gene: P9WP49, copper-sensing transcriptional repressor CsoR

Repressed targets (2):
Operon Rv0968 to Rv0967
  - Rv0968, hypothetical protein: site GTAGCCCACCCCCAGTGGGGTGGGATAC at NC_000962.3:1077917-1077944, EMSA, GFP Promoter Fusion, Visual sequence inspection, X-ray crystallography, PMID 17143269
  - csoR (Rv0967), copper-sensing transcriptional repressor CsoR
